Candidate Homo sapiens genes, from OCR of the figure and alias matching: LCK, FYN, ZAP70, TSC1, TSC2, RHEB, RICTOR, MTOR, MLST8, DEPTOR, CD28

Caption: (A) Activators and inhibitors of mTORC1 and mTORC2 signaling in T cells. mTORC1 is activated by surface receptor signaling, environment cues, and nutrients. TCR, CD28, and IL-2R signaling to the PI3K-Akt pathway activates mTORC1 via multiple mechanisms. These include inhibiting the activity of TSC2, promoting stabilized Raptor-mTOR interactions, and removing steric hindrance mediated by PRAS40. TCR and CD28-induced Erk1/2 activation may also facilitate mTORC1 activation, and this process is likely antagonized by DGKs. Amino acid uptake enhances mTORC1 activation via the CBM complex by unknown mechanisms. Collectively, mTORC1 signaling promotes many functional outputs. The upstream regulators of mTORC2 activation remain poorly understood, but mTORC2 signaling drives cytoskeletal rearrangements and alters gene transcription. (B) Control of metabolic programs by mTORC1, which regulates metabolism via several transcriptional factors. mTORC1 activates HIF-1α and c-MYC to promote glycolysis. Additionally, c-MYC stimulates glutaminolysis. mTORC1 also triggers lipid synthesis by activating SREBPs. mLST8, mammalian lethal with SEC13 protein 8; Deptor, disheveled, Egl-10, and pleckstrin domain-containing mTOR-interacting protein, Protor-1, protein observed with Rictor-1; mSin1, mammalian stress-activated protein kinase-interacting protein 1.
Paper: mTOR and metabolic regulation of conventional and regulatory T cells. Chaohong Liu, et al. J Leukoc Biol. 2015 May;97(5):837-847. PMC4398256, Figure 1
Pathway figure: MTOR signaling and metabolic regulation
